Adenosylcobalamin biosynthesis in Methanococcus aeolicus (strain ATCC BAA-1280 / DSM 17508 / OCM 812 / Nankai-3)

Class: Cofactor biosynthesis

Member: Probable cobalamin biosynthesis protein CobD, gene cobD (Maeo_0706), UniProt A6UUW7
  Location: Cell membrane; Multi-pass membrane protein
  Function: Converts cobyric acid to cobinamide by the addition of aminopropanol on the F carboxylic group.
  Evidence for the pathway: by sequence model
Member: Probable cobyric acid synthase, gene cobQ (Maeo_1252), UniProt A6UWF6
  Function: Catalyzes amidations at positions B, D, E, and G on adenosylcobyrinic A,C-diamide. NH(2) groups are provided by glutamine, and one molecule of ATP is hydrogenolyzed for each amidation.
  Evidence for the pathway: by sequence model

Sub-pathway: cob(II)yrinate a,c-diamide from sirohydrochlorin (anaerobic route)
Step 1 of 10: Sirohydrochlorin cobaltochelatase, gene cbiX (Maeo_1381), UniProt A6UWT5, EC 4.99.1.3, 4.99.1.11
  Co-sirohydrochlorin + 2 H(+) = sirohydrochlorin + Co(2+) [RHEA:15893]
  Ni-sirohydrochlorin + 2 H(+) = sirohydrochlorin + Ni(2+) [RHEA:52796]
  Evidence for the pathway: by sequence model
Step 6 of 10: Cobalt-precorrin-5B C(1)-methyltransferase, gene cbiD (Maeo_0040), UniProt A6UT10, EC 2.1.1.195
  Co-precorrin-5B + S-adenosyl-L-methionine = Co-precorrin-6A + S-adenosyl-L-homocysteine [RHEA:26285]
  Function: Catalyzes the methylation of C-1 in cobalt-precorrin-5B to form cobalt-precorrin-6A.
  Evidence for the pathway: by sequence model
